Pathway: dimethylallyl diphosphate biosynthesis
Organism: Shigella dysenteriae serotype 1 (strain Sd197)

Class: Isoprenoid biosynthesis

Sub-pathway: dimethylallyl diphosphate from (2E)-4-hydroxy-3-methylbutenyl diphosphate
Step 1 of 1: 4-hydroxy-3-methylbut-2-enyl diphosphate reductase, gene ispH (SDY_0051), UniProt Q32K68, EC 1.17.7.4
  isopentenyl diphosphate + 2 oxidized [2Fe-2S]-[ferredoxin] + H2O = (2E)-4-hydroxy-3-methylbut-2-enyl diphosphate + 2 reduced [2Fe-2S]-[ferredoxin] + 2 H(+) [RHEA:24488]
  dimethylallyl diphosphate + 2 oxidized [2Fe-2S]-[ferredoxin] + H2O = (2E)-4-hydroxy-3-methylbut-2-enyl diphosphate + 2 reduced [2Fe-2S]-[ferredoxin] + 2 H(+) [RHEA:24825]
  Cofactors: [4Fe-4S] cluster
  Evidence for the pathway: by sequence model

Sub-pathway: dimethylallyl diphosphate from isopentenyl diphosphate
Step 1 of 1: Isopentenyl-diphosphate Delta-isomerase, gene idi (SDY_3193), UniProt Q32BV2, EC 5.3.3.2
  isopentenyl diphosphate = dimethylallyl diphosphate [RHEA:23284]
  Cofactors: Mg(2+), Mn(2+)
  Location: Cytoplasm
  Function: Catalyzes the 1,3-allylic rearrangement of the homoallylic substrate isopentenyl (IPP) to its highly electrophilic allylic isomer, dimethylallyl diphosphate (DMAPP).
  Evidence for the pathway: by sequence model
